MIR187: innate immunity interactions
Curated in InnateDB. Organism: Homo sapiens.

- MIR187 interacts with TNF (transcriptional regulation; MIR187 rna, TNF rna). enzymatic study, epithelial cell, embryonic kidney cell line, PMID 23071313
- NFKBIZ interacts with MIR187 (transcriptional regulation; MIR187 rna, NFKBIZ rna). enzymatic study, epithelial cell, embryonic kidney cell line, PMID 23071313